TRNA modification in Actinobacillus pleuropneumoniae serotype 5b (strain L20)

Class: tRNA modification

Member: tRNA-cytidine(32) 2-sulfurtransferase, gene ttcA (APL_0975), UniProt A3N0Y3, EC 2.8.1.-
  cytidine(32) in tRNA + S-sulfanyl-L-cysteinyl-[cysteine desulfurase] + AH2 + ATP => 2-thiocytidine(32) in tRNA + L-cysteinyl-[cysteine desulfurase] + A + AMP + diphosphate + H(+) [RHEA:57048]
  Cofactors: Mg(2+), [4Fe-4S] cluster
  Location: Cytoplasm
  Function: Catalyzes the ATP-dependent 2-thiolation of cytidine in position 32 of tRNA, to form 2-thiocytidine (s(2)C32). The sulfur atoms are provided by the cysteine/cysteine desulfurase (IscS) system.
  Evidence for the pathway: by sequence model
